MNXR115238: 3-oxosteroid delta1-dehydrogenase

Reaction: a reduced two electron carrier + a 3-oxo-Delta(1)-steroid = a 3-oxosteroid + Acceptor
Not balanced or not checked.
Compounds:
- a reduced two electron carrier (MNXM36; metacycM:Donor-H2), H4*, charge 0, SMILES [H][*]([H])([H])[H]
- a 3-oxo-Delta(1)-steroid (MNXM728767; chebi:20156), C19H27O*, charge 0, SMILES [*]C1CCC2C3CCC4CC(=O)C=CC4(C)C3CCC12C
- a 3-oxosteroid (MNXM734939; chebi:47788), C19H29O*, charge 0, SMILES [*]C1CCC2C3CCC4CC(=O)CCC4(C)C3CCC12C
- Acceptor (MNXM8975; keggC:C00028)
EC numbers: 1.3.99.4 (3-oxosteroid 1-dehydrogenase)

The same reaction in each source database:
- MetaCyc 3-OXOSTEROID-1-DEHYDROGENASE-RXN: a 3-oxosteroid + an oxidized electron carrier => a 3-oxo-Delta1-steroid + a reduced two electron carrier
- ModelSEED rxn17772 (3-oxosteroid delta1-dehydrogenase; 1-ene-dehydrogenase; 3-OXOSTEROID-1-DEHYDROGENASE-RXN.c; 3-ketosteroid-1-en-dehydrogenase; 3-ketosteroid-delta1-dehydrogenase; 3-oxosteroid 1-dehydrogenase; 3-oxosteroid:(2,6-dichlorphenolindophenol) delta1-oxidoreductase; 3-oxosteroid:(acceptor) delta1-oxidoreductase; 3-oxosteroid:acceptor delta1-oxidoreductase; 4-en-3-oxosteroid:(acceptor)-1-en-oxido-reductase; delta1-dehydrogenase; delta1-steroid reductase): 3-Oxosteroids + Acceptor = 3-Oxo-Delta-1-Steroids + Donor-H2
